Pathway: CTP biosynthesis via de novo pathway
Organism: Aeropyrum pernix (strain ATCC 700893 / DSM 11879 / JCM 9820 / NBRC 100138 / K1)

Class: Pyrimidine metabolism

Sub-pathway: UDP from UMP (UMPK route)
Step 1 of 1: Uridylate kinase, gene pyrH (APE_0401.1), UniProt Q9YF40, EC 2.7.4.22
  UMP + ATP = UDP + ADP [RHEA:24400]
  Regulation: Inhibited by UTP.
  Location: Cytoplasm
  Function: Catalyzes the reversible phosphorylation of UMP to UDP.
  Evidence for the pathway: by sequence model

Sub-pathway: CTP from UDP
Step 2 of 2: CTP synthase, gene pyrG (APE_1604), UniProt Q9YBJ4, EC 6.3.4.2
  UTP + L-glutamine + ATP + H2O = CTP + L-glutamate + ADP + phosphate + 2 H(+) [RHEA:26426]
  L-glutamine + H2O = L-glutamate + NH4(+) [RHEA:15889]
  UTP + NH4(+) + ATP = CTP + ADP + phosphate + 2 H(+) [RHEA:16597]
  Regulation: Allosterically activated by GTP, when glutamine is the substrate; GTP has no effect on the reaction when ammonia is the substrate. The allosteric effector GTP functions by stabilizing the protein conformation that binds the tetrahedral intermediate(s) formed during glutamine hydrolysis. Inhibited by the product CTP, via allosteric rather than competitive inhibition.
  Evidence for the pathway: by sequence model
